Pathway: protoporphyrin-IX biosynthesis
Organism: Rhizobium meliloti (strain 1021) (Ensifer meliloti) (Sinorhizobium meliloti)

Class: Porphyrin-containing compound metabolism

Sub-pathway: 5-aminolevulinate from glycine
Step 1 of 1: 5-aminolevulinate synthase, gene hemA (R02989), UniProt P08080, EC 2.3.1.37
  succinyl-CoA + glycine + H(+) = 5-aminolevulinate + CO2 + CoA [RHEA:12921]
  Cofactors: pyridoxal 5'-phosphate

Sub-pathway: coproporphyrinogen-III from 5-aminolevulinate
Step 2 of 4: Porphobilinogen deaminase, gene hemC (R03079), UniProt Q92LH7, EC 2.5.1.61
  4 porphobilinogen + H2O = hydroxymethylbilane + 4 NH4(+) [RHEA:13185]
  Cofactors: dipyrromethane
  Evidence for the pathway: by sequence model

Sub-pathway: protoporphyrinogen-IX from coproporphyrinogen-III (O2 route)
Step 1 of 1: Oxygen-dependent coproporphyrinogen-III oxidase, gene hemF (R01827), UniProt Q92PD8, EC 1.3.3.3
  coproporphyrinogen III + O2 + 2 H(+) = protoporphyrinogen IX + 2 CO2 + 2 H2O [RHEA:18257]
  Cofactors: a divalent metal cation
  Location: Cytoplasm
  Function: Involved in the heme biosynthesis. Catalyzes the aerobic oxidative decarboxylation of propionate groups of rings A and B of coproporphyrinogen-III to yield the vinyl groups in protoporphyrinogen-IX.
  Evidence for the pathway: by sequence model
